# (Z)-(2-Aminovinyl)sulfanolate + Oxygen <=> (Z)-2-Aminoethene-1-sulfonate
KEGG reaction R13406

[Equation]
(Z)-(2-Aminovinyl)sulfanolate + Oxygen <=> (Z)-2-Aminoethene-1-sulfonate

[Compounds]
Oxygen (C00007, O2)
(Z)-(2-Aminovinyl)sulfanolate (C22976)
(Z)-2-Aminoethene-1-sulfonate (C22977)

[Enzymes]
2-oxoethane-1-sulfonamide synthase (EC 1.13.11.95)
